Candidate Homo sapiens genes, from OCR of the figure and alias matching: NOX3, NOX4, RAC1, NOXO1, NOXA1, NOX1, CAT, PRX, G6PD, ME1, MAL, IDH1, FES, IDH2, MTHFD1, ME3

Caption: The primary generation and elimination mechanisms of intracellular ROS. (Ⅰ) The two major sources of endogenous ROS are mitochondrial ETC and NOXs: oxygen gains electrons leaked from complex Ⅰ, Ⅱ and Ⅲ of ETC to generate superoxide; NOXs transfer electrons from NADPH in the cytosol to oxygen at extracellular to produce superoxide; superoxide is dismutated to H2O2 by SOD for subsequent transmembrane transportation. (Ⅱ) Intracellular ROS are scavenged by three enzymatic antioxidants: PRXs, GPXs and CAT. PRXs and GPXs use NADPH as reducing equivalent; CAT use non-NADPH hydrogen donors. (Ⅲ) NADPH is synthesized in cytoplasm and mitochondria: cytosolic NADPH is primarily generated from PPP pathway; in mitochondria, GLUD generate NADPH by converting glutamate to α-KG; IDHs and MEs are contributed to NADPH pools both in the cytosol and mitochondrial by respectively catalyzing the oxidative decarboxylation of isocitrate to α-KG and malate to pyruvate; one-carbon metabolism contributes to NADPH production both in cytosol and in mitochondria.
Paper: The double-edged roles of ROS in cancer prevention and therapy. Yawei Wang, et al. Theranostics. 2021;11(10):4839-4857. PMC7978298, F1
Pathway figure: Primary generation and elimination mechanisms of intracellular ROS
